A biosynthetic gene cluster
Organism: Streptomyces pulveraceus (NCBI taxon 68258)
Biosynthetic class: PKS
Locus: HQ434551.1
Annotation: completeness unknown, quality questionable.

Genes, in cluster order
AEC13064.1 (284 aa, - strand): methyltransferase. predicted role: biosynthetic, additional; domain order oMT
AEC13065.1 (165 aa, - strand): MarR family transcriptional regulator. predicted role: regulatory
AEC13066.1 (213 aa, + strand): metallo-beta-lactamase superfamily protein
AEC13067.1 (958 aa, + strand): LuxR family transcriptional regulator. predicted role: regulatory
fosM (AEC13068.1; 313 aa, + strand): fosM
fosC (AEC13069.1; 3542 aa, + strand): fosC. predicted role: biosynthetic; domain order PKS_KS(Modular-KS) - PKS_AT - PKS_DH - PKS_KR - ACP - PKS_KS(Modular-KS) - PKS_AT - PKS_KR - ACP - PKS_Docking_Cterm
fosD (AEC13070.1; 1738 aa, + strand): fosD. predicted role: biosynthetic; domain order PKS_Docking_Nterm - PKS_KS(Modular-KS) - PKS_AT - PKS_DHt - PKS_KR - ACP - PKS_Docking_Cterm
fosE (AEC13071.1; 3537 aa, + strand): fosE. predicted role: biosynthetic; domain order PKS_Docking_Nterm - PKS_KS(Modular-KS) - PKS_AT - PKS_DH - PKS_KR - ACP - PKS_KS(Modular-KS) - PKS_AT - PKS_KR - ACP - PKS_Docking_Cterm
fosF (AEC13072.1; 1931 aa, + strand): fosF. predicted role: biosynthetic; domain order PKS_Docking_Nterm - PKS_KS(Modular-KS) - PKS_AT - PKS_KR - ACP - Thioesterase
fosG (AEC13073.1; 409 aa, + strand): fosG. predicted role: biosynthetic, additional; domains p450
fosH (AEC13074.1; 316 aa, + strand): fosH. predicted role: biosynthetic, additional; domains APH
fosI (AEC13075.1; 424 aa, + strand): fosI. predicted role: transport
fosJ (AEC13076.1; 420 aa, + strand): fosJ. predicted role: biosynthetic, additional; domains p450
fosK (AEC13077.1; 398 aa, - strand): fosK. predicted role: biosynthetic, additional; domains p450
fosL (AEC13078.1; 290 aa, + strand): fosL. predicted role: biosynthetic, additional; domains Abhydrolase_6, PF00561
fosA (AEC13079.1; 3306 aa, + strand): fosA. predicted role: biosynthetic; domain order PKS_KS(Hybrid-KS) - PKS_AT - ACP - PKS_PP - PKS_KS(Modular-KS) - PKS_AT - PKS_DH - PKS_ER - PKS_KR - ACP - PKS_Docking_Cterm
fosB (AEC13080.1; 1880 aa, + strand): fosB. predicted role: biosynthetic; domain order PKS_Docking_Nterm - PKS_KS(Modular-KS) - PKS_AT - PKS_DH - PKS_KR - ACP - PKS_Docking_Cterm
AEC13081.1 (429 aa, + strand): GH3-superfamily protein
AEC13082.1 (722 aa, + strand): 3-hydroxy-3-methylglutaryl coenzyme A reductase. predicted role: biosynthetic, additional; domains APH
AEC13083.1 (258 aa, + strand): thioesterase. predicted role: biosynthetic, additional; domain order Thioesterase
AEC13084.1 (633 aa, + strand): heat shock protein

References: PMID 23352138

This cluster makes fostriecin (MIBiG BGC0000060).

Compounds
fostriecin: C19H27O9P, 430.1393 Da; SMILES C[C@@](/C=C/[C@@H]1CC=CC(=O)O1)([C@@H](C[C@H](/C=C\C=C/C=C/CO)O)OP(=O)(O)O)O; bioactivity: antifungal, cytotoxic; database ids pubchem:6436285